RHEA:14429: ABC-type oligopeptide transporter

Enzyme classification: EC 7.4.2.6, ABC-type oligopeptide transporter
Equation: a [oligopeptide](in) + ATP + H2O = a [oligopeptide](out) + ADP + phosphate + H(+)
Participants:
- a [oligopeptide] (inside): GENERIC:10531; reactive part an L-alpha amino acid residue (CHEBI:83228)
- ATP [ATP(4−)]: CHEBI:30616; formula C10H12N5O13P3, charge -4; SMILES Nc1ncnc2c1ncn2[C@@H]1O[C@H](COP(=O)([O-])OP(=O)([O-])OP(=O)([O-])[O-])[C@@H](O)[C@H]1O
- H2O [water]: CHEBI:15377; formula H2O, charge 0; SMILES O
- a [oligopeptide] (outside): GENERIC:10531; reactive part an L-alpha amino acid residue (CHEBI:83228)
- ADP [ADP(3−)]: CHEBI:456216; formula C10H12N5O10P2, charge -3; SMILES Nc1ncnc2c1ncn2[C@@H]1O[C@H](COP(=O)([O-])OP(=O)([O-])[O-])[C@@H](O)[C@H]1O
- phosphate [hydrogenphosphate]: CHEBI:43474; formula HO4P, charge -2; SMILES O=P([O-])([O-])O
- H(+) [hydron]: CHEBI:15378; formula H, charge 1; SMILES [H+]
Reaction SMILES (left to right): *N[C@@H](*)C(*)=O.NC1=NC=NC2=C1N=CN2[C@@H]1O[C@H](COP(=O)([O-])OP(=O)([O-])OP(=O)([O-])[O-])[C@@H](O)[C@H]1O.[H]O[H]>>*N[C@@H](*)C(*)=O.NC1=NC=NC2=C1N=CN2[C@@H]1O[C@H](COP(=O)([O-])OP(=O)([O-])[O-])[C@@H](O)[C@H]1O.O=P([O-])([O-])O.[H+]
Status: approved, transport across a membrane, chemically balanced.
Gene Ontology function: GO:0015421 ABC-type oligopeptide transporter activity
General form of 1 reaction(s):
- L-alanyl-gamma-D-glutamyl-meso-2,6-diaminopimelate(out) + ATP + H2O = L-alanyl-gamma-D-glutamyl-meso-2,6-diaminopimelate(in) + ADP + phosphate + H(+) (RHEA:29763)

Enzymes curated in Swiss-Prot (3 proteins, 3 organisms):
- Homo sapiens (Human): ABCB9, ABC-type oligopeptide transporter ABCB9 (Q9NP78; physiological direction left-to-right; experimental; PMID:15863492, PMID:17977821, PMID:18434309, PMID:22641697, PMID:30353140, PMID:30877195, PMID:31417173)
- Mus musculus (Mouse): Abcb9, ABC-type oligopeptide transporter ABCB9 (Q9JJ59; physiological direction left-to-right; by similarity)
- Rattus norvegicus (Rat): Abcb9, ABC-type oligopeptide transporter ABCB9 (Q9QYJ4; physiological direction left-to-right; by similarity)

Literature: PMID:17977821, PMID:31417173, PMID:18434309, PMID:15863492
